Pathway figure: Several signalling pathways can induce epithelial-mesenchymal transition in pancreatic cancer cells for example Notch, transforming growth factorB, Midkine, hypoxia-inducible factor-1A and tumor necrosis factorA
Paper: Epithelial-mesenchymal transition as a therapeutic target for overcoming chemoresistance in pancreatic cancer. Omar Elaskalani, et al. World J Gastrointest Oncol. 2017 Jan 15;9(1):37-41. PMC5241525, F1
Candidate Homo sapiens genes, from OCR of the figure and alias matching: ZEB1, HIF1A, CDH1, TGFB1

Caption: Several signalling pathways can induce epithelial-mesenchymal transition in pancreatic cancer cells for example Notch, transforming growth factor-β, Midkine, hypoxia-inducible factor-1α and tumor necrosis factor-α. EMT phenotype is associated with gemcitabine resistance; however, the signalling pathway relating EMT factors (e.g., Snail, Twist and Zeb1) to gemcitabine resistance is not clearly identified, although ENT1 and CNT3 upregulation was observed in KPC mice models with deleted Snail or Twist. EMT independent pathways can also lead to gemcitabine resistance for example MAPK activation, transporter proteins, and gemcitabine metabolising enzymes (e.g., CDD). MRP1: Multidrug resistance protein1; CDD: Cytidine deaminase; TGFβ: Transforming growth factor-β; MK: Midkine; HIF1α: Hypoxia-inducible factor-1α; TNF-α: Tumor necrosis factor-α; EMT: Epithelial-mesenchymal transition; ENT1: Equilibrative nucleoside transporter 1; CNT3: Concentrative nucleotide transporter.
